Compound: 3-O-(3,6-Anhydro-alpha-D-galactopyranosyl)-D-galactose 4-O-sulfate
KEGG compound C04839

Properties
- Formula: C12H20O13S
- Exact mass: 404.0625
- Mol weight: 404.35

Cross-references
- PubChem: 7397
- NIKKAJI: J2.755.924G
